A KEGG ortholog group

[Functional classification]
KEGG Orthology (KO) > Not Included in Pathway or Brite > Unclassified: metabolism > Enzymes with EC numbers
Enzymes > 3. Hydrolases > 3.1  Acting on ester bonds > 3.1.3  Phosphoric-monoester hydrolases > 3.1.3.16  protein-serine/threonine phosphatase

Name of this ortholog: serine/threonine protein phosphatase 1
KEGG ortholog K07313
Symbol: pphA
EC: 3.1.3.16

[Genes in model organisms]
Escherichia coli K-12 MG1655: pphA

[Cross-references]
COG: COG0639
GO: 0008138

[References]
Missiakas D and Raina S. Signal transduction pathways in response to protein misfolding in the extracytoplasmic compartments of E. coli: role of two new phosphoprotein phosphatases PrpA and PrpB. EMBO J 16:1670-85 (1997) PMID:9130712
